Enzyme: Csk
Organism: Mus musculus
Source: iPTMnet
Note: the organism is that of the substrates

Substrates (phosphorylation sites) (1):
- Csk (c-src tyrosine kinase): Y416 (RLIMS-P); PMID 9000135
